Glycine, Serine, and Threonine Metabolism in Trypanosoma cruzi Dm28c
Subsystem of iIS312, a genome-scale metabolic model of Trypanosoma cruzi Dm28c. It holds 2 reactions and 2 genes.

1. Glycine C-acetyltransferase, EC 2.3.1.29, 2.3.1.37
   Acetyl-CoA + Glycine ⇌ L-2-Amino-3-oxobutanoate + CoA  (mitochondria)
   Genes: TCDM_09537
   Rhea 20736, 20737; KEGG R00371; MetaNetX MNXR100313

2. L-threonine 3-dehydrogenase, mitochondrial, EC 1.1.1.103
   NAD+ + L-Threonine → L-2-Amino-3-oxobutanoate + H+ + NADH  (mitochondria)
   Genes: TCDM_01461
   Rhea 13161, 13164; KEGG R01465; MetaNetX MNXR103402

Genes: TCDM_09537, TCDM_01461